Decreased retinoic acid (RA) synthesis
Key event 1641, AOP-Wiki

Level of organisation: Cellular
Upstream events: Retinaldehyde dehydrogenase inhibition
Downstream events: Decreased plasma RA level

Part of:
- Inhibition of retinaldehyde dehydrogenase leads to population decline (AOP 297, as key event)